Enzyme: D-lactate dehydrogenase (cytochrome)
EC 1.1.2.4
Class: Oxidoreductases > Acting on the CH-OH group of donors > With a cytochrome as acceptor
Systematic name: (R)-lactate:cytochrome-c 2-oxidoreductase
Also called: lactic acid dehydrogenase; D-lactate (cytochrome) dehydrogenase; cytochrome-dependent D-(-)-lactate dehydrogenase; D-lactate-cytochrome c reductase; D-(-)-lactic cytochrome c reductase

Reaction:
* (R)-lactate + 2 ferricytochrome c = pyruvate + 2 ferrocytochrome c + 2 H+

Reactions in KEGG:
* (R)-Lactate + 2 Ferricytochrome c <=> Pyruvate + 2 Ferrocytochrome c + 2 H+ (R00197)

Substrates:
* (R)-lactate; ferricytochrome c

Products:
* pyruvate; ferrocytochrome c; H+

Pathways:
* Pyruvate metabolism (map00620)
* Metabolic pathways (map01100)

Comment:
* A flavoprotein (FAD).

Orthologs:
* D-lactate dehydrogenase (cytochrome) (LDHD, dld, K00102): human LDHD; budding yeast DLD1; Arabidopsis AT5G06580

History:
* EC 1.1.2.4 created 1961

References:
* GREGOLIN C and SINGER TP. The lactic dehydrogenase of yeast. III. D(-)Lactic cytochrome c reductase, a zinc-flavoprotein from aerobic yeast. Biochim Biophys Acta 67:201-18 (1963) PMID:13950255
* GREGOLIN C et al. The formation and enzymatic properties of the various lactic dehydrogenases of yeast. Ann N Y Acad Sci 94:780-97 (1961) PMID:13901630
* NYGAARD AP. D(-)-Lactic cytochrome c reductase, a flavo-protein from yeast. J Biol Chem 236:920-5 (1961) PMID:13729965
* Nygaard AP. Lactate dehydrogenases of yeast. In: Boyer PD, Lardy H, Myrback K (eds). The Enzymes. 2nd ed. Vol. 7. New York: Academic Press; 1963. p. 557-565.
